APAF1 (Homo sapiens): relations recorded in Comparative Toxicogenomics Database
Gene-to-gene relations here were derived automatically, often by joining two papers through a shared chemical. They need not mean that one gene acts on the other.

APAF1 changes the state of CASP9 [PMID 9390557]; PTK2.
APAF1 has its expression controlled by EGF [PMID 24758408]; ERCC4 [PMID 29462690]; GSTO1; MIR184 [PMID 35690295]; NORAD [PMID 37406984]; TP53 [PMID 10393175, 11559530, 17133271, 17600109, 20803015].
APAF1 is affected by (-)-epigallocatechin 3-gallate [PMID 15657356]; (S)-naringenin [PMID 27838343, 36235125]; 17beta-estradiol [PMID 21826169, 23373633, 24758408, 31614463, 32145629, 36460128]; 2,2',4,4'-Tetrabromodiphenyl ether [PMID 27589474]; 2,3,7,8-tetrachlorodibenzodioxine [PMID 19520675, 19684285, 23864506, 33387578]; 2,4,6-tribromophenol [PMID 31675489]; 2,4-dibromophenyl 2,4,6-tribromophenyl ether [PMID 31675489]; 2,4-dinitrophenol [PMID 17064354]; 2-methylcholine [PMID 21179406]; 3,3',5,5'-tetrabromobisphenol A [PMID 31675489]; 3-chloropropane-1,2-diol [PMID 33651226, 35149085]; 3-methyladenine [PMID 35149085]; 5-aza-2'-deoxycytidine [PMID 15972851, 17133271, 19662370, 27915011]; 5-fluorouracil [PMID 16557594, 34151400]; 6-O-methylguanine [PMID 29666243]; 8-Br-cAMP [PMID 22079614]; Arsenic [PMID 19945496, 22293942]; Arsenic Trioxide [PMID 25258189, 29274334, 30012499]; Copper [PMID 30911355]; Didecyldimethylammonium [PMID 32763356]; Glucose [PMID 33962019]; Glyphosate [PMID 24073338, 31295307, 31874349]; Gold [PMID 27470402, 28433809, 36057382]; MeIQx [PMID 20816883]; N(alpha)-methyl-L-tryptophan [PMID 31054353].
APAF1 is affected by N-acetyl-L-cysteine [PMID 35396826]; PhIP [PMID 20816883]; Resveratrol [PMID 12002526, 12569576, 14749477]; Rosiglitazone [PMID 17639046, 21515302]; S-(1,2-dichlorovinyl)-L-cysteine [PMID 15967204]; acetylsalicylic acid [PMID 20457246]; aflatoxin B1 [PMID 19770486, 22100608, 29445054]; all-trans-retinoic acid [PMID 33167477, 34742744]; apigenin [PMID 24070738]; aristolochic acid A [PMID 33212167]; atrazine [PMID 34146662]; azadirachtin A [PMID 20429769]; bafilomycin A1 [PMID 28483490]; benzo[a]pyrene [PMID 19770486, 20064835, 21393351, 21964900, 30659931, 32234424]; benzo[a]pyrene diol epoxide I [PMID 28593498]; bisphenol A [PMID 21277958, 23557687, 27685785, 30816183, 32528016, 34947998 and 2 more]; bufalin [PMID 27444971]; cadmium dichloride [PMID 24291162]; cadmium sulfide [PMID 27866839]; cannabidiol [PMID 27932991, 30096889, 31349651]; capsaicin [PMID 19502594]; carbamazepine [PMID 24752500]; casticin [PMID 27862857]; ceric oxide [PMID 24987704]; chelator [PMID 30911355].
APAF1 is affected by chlorpyrifos [PMID 26435000]; cimetidine [PMID 17273750]; cisplatin [PMID 20883750, 25270620, 27392435]; cycloheximide [PMID 19684285]; cyclophosphamide [PMID 29445054]; cyfluthrin [PMID 31330490]; cylindrospermopsin [PMID 23726867]; cypermethrin [PMID 20965546, 21316461, 27704156, 36063984]; decabromodiphenyl ether [PMID 31675489]; desferrioxamine B [PMID 33962019, 35690295]; diclofenac [PMID 24752500]; diepoxybutane [PMID 29792945]; diethyl maleate [PMID 11875189]; dioscin [PMID 33359023]; diosgenin [PMID 35149085]; doxorubicin [PMID 15939500, 16001973, 22015447, 25169008, 34783124, 37406984]; ellagic acid [PMID 12002526, 35179410]; endosulfan [PMID 29391264, 30090376, 36513242]; epichlorohydrin [PMID 29792945]; erlotinib hydrochloride [PMID 29274334]; ethyl methanesulfonate [PMID 23649840]; flavone [PMID 14750173]; formaldehyde [PMID 23649840]; genistein [PMID 15256057, 24967385]; gingerol [PMID 19481070].
APAF1 is affected by ginsenoside Rg1 [PMID 34783124]; iron molecular entity [PMID 28483490]; isoprenaline [PMID 24286936]; ivermectin [PMID 32959892]; leptomycin B [PMID 20803015]; melatonin [PMID 33962019]; metformin [PMID 29309887]; methotrexate [PMID 21678067, 24449571]; methyl methanesulfonate [PMID 23649840]; methylisothiazolinone [PMID 29110394, 31629900]; methylmercury chloride [PMID 28001369]; methylmercury compound [PMID 35396826]; momelotinib [PMID 27470402]; morin [PMID 28689916]; nickel atom [PMID 23195993]; ochratoxin A [PMID 17316727]; okadaic acid [PMID 31926150]; ouabain [PMID 31436044]; paclitaxel [PMID 14749477, 29309887]; paracetamol [PMID 11752693, 22230336, 33387578]; paraquat [PMID 17064354, 23613995]; perfluorononanoic acid [PMID 32588087]; phenethyl isothiocyanate [PMID 16054126]; phorbol 13-acetate 12-myristate [PMID 11139146]; poly(ethylene imine) [PMID 28433809].
APAF1 is affected by propylparaben [PMID 24481588]; pyrethrins [PMID 35321623]; quercetin [PMID 14750173, 15309432, 27470402, 30152185, 36982678]; rotenone [PMID 17064354]; ruxolitinib [PMID 30012499]; safrole [PMID 21591240]; selenomethylselenocysteine [PMID 25321483]; tanespimycin [PMID 19913524]; tert-butyl hydroperoxide [PMID 15877105, 17419000, 35690295]; trichostatin A [PMID 20925046]; urethane [PMID 28818685]; valproic acid [PMID 24935251]; vemurafenib [PMID 27169980]; zebularine [PMID 17133271]; zoledronic acid [PMID 28871336].
APAF1 is in a complex with CASP9 [PMID 10692394, 11406413, 14681455, 14744432, 16200196, 17377525 and 2 more]; CYCS [PMID 10692394, 11406413, 14681455, 14744432, 16200196, 16271896 and 3 more].